Organism: Beutenbergia cavernae (strain ATCC BAA-8 / DSM 12333 / CCUG 43141 / JCM 11478 / NBRC 16432 / NCIMB 13614 / HKI 0122)

Sub-pathway: D-alanine from L-alanine
Step 1 of 1: Alanine racemase, gene alr (Bcav_3073), UniProt C5BZY7, EC 5.1.1.1
  L-alanine = D-alanine [RHEA:20249]
  Cofactors: pyridoxal 5'-phosphate
  Function: Catalyzes the interconversion of L-alanine and D-alanine. May also act on other amino acids.
  Evidence for the pathway: by sequence model

Pathway: D-alanine biosynthesis (amino-acid biosynthesis) in Beutenbergia cavernae (strain ATCC BAA-8 / DSM 12333 / CCUG 43141 / JCM 11478 / NBRC 16432 / NCIMB 13614 / HKI 0122).
